Organism: Polynucleobacter asymbioticus (strain DSM 18221 / CIP 109841 / QLW-P1DMWA-1) (Polynucleobacter necessarius subsp. asymbioticus)

Sub-pathway: pyridoxal 5'-phosphate from pyridoxamine 5'-phosphate
Step 1 of 1: Pyridoxine/pyridoxamine 5'-phosphate oxidase, gene pdxH (Pnuc_0663), UniProt A4SWL7, EC 1.4.3.5
  pyridoxamine 5'-phosphate + O2 + H2O = pyridoxal 5'-phosphate + H2O2 + NH4(+) [RHEA:15817]
  pyridoxine 5'-phosphate + O2 = pyridoxal 5'-phosphate + H2O2 [RHEA:15149]
  Cofactors: FMN
  Evidence for the pathway: by sequence model

Sub-pathway: pyridoxal 5'-phosphate from pyridoxine 5'-phosphate
Step 1 of 1: Pyridoxine/pyridoxamine 5'-phosphate oxidase, gene pdxH (Pnuc_0663), UniProt A4SWL7, EC 1.4.3.5
  pyridoxamine 5'-phosphate + O2 + H2O = pyridoxal 5'-phosphate + H2O2 + NH4(+) [RHEA:15817]
  pyridoxine 5'-phosphate + O2 = pyridoxal 5'-phosphate + H2O2 [RHEA:15149]
  Cofactors: FMN
  Function: Catalyzes the oxidation of either pyridoxine 5'-phosphate (PNP) or pyridoxamine 5'-phosphate (PMP) into pyridoxal 5'-phosphate (PLP).
  Evidence for the pathway: by sequence model

Pathway: pyridoxal 5'-phosphate salvage (cofactor metabolism) in Polynucleobacter asymbioticus (strain DSM 18221 / CIP 109841 / QLW-P1DMWA-1) (Polynucleobacter necessarius subsp. asymbioticus).
